Hp
Organism: Mus musculus
Protein name: Haptoglobin

Receptors in cell-cell communication lists:
1. Itgam (Integrin alpha-M): listed by Cain 2020, CellTalkDB, ConnectomeDB2025, LIANA mouse consensus, Skelly 2018; inferred from the human pair; PMID 21507405, 8786317
2. Asgr1 (Asialoglycoprotein receptor 1): listed by Cain 2020, LIANA mouse consensus, OmniPath ligrecextra, Skelly 2018; PMID 32196115
3. Asgr2 (Asialoglycoprotein receptor 2): listed by Cain 2020, LIANA mouse consensus, OmniPath ligrecextra, Skelly 2018; PMID 32196115
4. Itgb2 (Integrin beta-2): listed by Cain 2020, ConnectomeDB2025, LIANA mouse consensus, Skelly 2018; inferred from the human pair; PMID 8786317
5. Cd163 (Scavenger receptor cysteine-rich type 1 protein M130): listed by ConnectomeDB2025, LIANA mouse consensus; inferred from the human pair; PMID 27294203
6. Cd22 (B-cell receptor CD22): listed by ConnectomeDB2025, LIANA mouse consensus; inferred from the human pair; PMID 7706301
7. Tlr4 (Toll-like receptor 4): listed by ConnectomeDB2025, LIANA mouse consensus; inferred from the human pair; PMID 31076532
8. D3YYP8: listed by OmniPath ligrecextra; PMID 8786317, 11967116
9. E9Q604: listed by OmniPath ligrecextra; PMID 8786317, 11967116
10. Q3U1U4: listed by OmniPath ligrecextra; PMID 8786317, 11967116